Pathway: N(7)-methylguanine-tRNA biosynthesis
Organism: Pseudomonas aeruginosa (strain UCBPP-PA14)

Class: tRNA modification

Member: tRNA (guanine-N(7)-)-methyltransferase, gene trmB (PA14_05000), UniProt Q02U31, EC 2.1.1.33
  guanosine(46) in tRNA + S-adenosyl-L-methionine = N(7)-methylguanosine(46) in tRNA + S-adenosyl-L-homocysteine [RHEA:42708]
  Function: Catalyzes the formation of N(7)-methylguanine at position 46 (m7G46) in tRNA.
  Evidence for the pathway: by sequence model
